Pathway figure: Comparative Transcriptome Analysis Using High Papaverine Mutant of Papaver somniferum Reveals Pathway and Uncharacterized Steps of Papaverine Biosynthesis
Paper: Comparative Transcriptome Analysis Using High Papaverine Mutant of Papaver somniferum Reveals Pathway and Uncharacterized Steps of Papaverine Biosynthesis. Sumya Pathak, et al. PLoS One. 2013;8(5):e65622. PMC3667846, F6

Caption: Enzymes for which information about cDNAs is not known are shown by broken arrows. Enzymes in red show up-regulation in pap1 in comparison to BR086, whereas in green (7OMT) shows down-regulation. Transcripts with no change in expression are shown in black. Transcripts identified through comparative transcriptome analysis with putative involvement in papaverine are underlined. Abbreviations: TYDC, tyrosine decarboxylase; NCS, norcoclaurine synthase; 6OMT, (S)-norcoclaurine 6-O-methyltransferase; CNMT, (S)-coclaurine N-methyltransferase; NMCH, (S)-N-methylcoclaurine 3′-hydroxylase; 3′OHase, 3′-hydroxylase; 4′OMT, (S)-3′-hydroxyN-methylcoclaurine 4′-O-methyltransferase; N7OMT, norreticuline 7-O-methyltransferase; 7OMT, reticuline 7-O-methyltransferase; 3′OMT, 3′-O-methyltransferase; deHase, dehydrogenase; LNdeMT, laudanosine N-demethylase.
